The Autoinducer-2 Exporter (AI-2E) Family (Formerly the PerM Family, TC #9.B.22) (TC 2.A.86)

Transporter Classification Database family. Class 2: Electrochemical Potential-driven Transporters; subclass 2.A: Porters (uniporters, symporters, antiporters).

The AI-2E family (UPF0118) is a large family of prokaryotic proteins derived from a variety of bacteria and archaea. Those examined are about 350 residues in length, and the couple that have been examined exhibit 7 putative TMSs (Rettner and Saier, 2010). E. coli, B. subtilis and several other prokaryotes have multiple paralogues encoded within their genomes. Herzberg et al. (2006) have presented strong evidence for a role of a AI-2E family homologue, YdgG (renamed TqsA) is an exporter of the E. coli autoinducer-2 (AI-2) (Camilli and Bassler, 2006; Chen et al., 2002). AT-2 is a proposed signalling molecule for interspecies communication in bacteria. It is a furanosyl borate diester (Chen et al., 2002). It is induced in Bacillus subtilis by exposure to rice seedlings (Xie et al. 2015). AI-2, a universal molecule for both intra- and inter-species communication, is involved in the regulation of biofilm formation, virulence, motility, chemotaxis, and antibiotic resistance. (Khera et al. 2022). More recently, it has been reported that this family includes a member of the UPF0118 family (which was the former designation for the AI-2E family), and this transmembrane protein with 7 TMSs, exhibits reversible pH-dependent Na+ or Li+/H+ antiport activity. Phylogenetic analyses were reported (Dong et al. 2017). Thus, it appears that different members of the family may have very different transport functions. Cryo-EM structures of two pentameric autoinducer-2 exporter from E. coli (TqsA (TC# 2.A.86.1.4) and YdiK (TC# 2.A.86.2.1) revealed the probable transport mechanism (Khera et al. 2022). Each of the 5 subunits is believed to be a functional unit, and an elevator-type mechanism has been suggested.

The transport reactions catalyzed by membeers of the AI-2E family are:

AI-2 (in) ⇌ AI-2 (out)

Na+ or Li+ (out) + H+ (in) → Na+ or Li+ (in) + H+ (out)